MNXR186111: 1,3-alpha-oligoglucan phosphorylase

Reaction: beta-D-glucose 1-phosphate = phosphate
Not balanced or not checked.
Compounds:
- beta-D-glucose 1-phosphate (MNXM1106066; chebi:57684), C6H11O9P, charge -2, SMILES O=P([O-])([O-])O[C@@H]1O[C@H](CO)[C@@H](O)[C@H](O)[C@H]1O
- phosphate (MNXM9; chebi:43474), HO4P, charge -2, SMILES [H]OP(=O)([O-])[O-]
EC numbers: 2.4.1.334 (1,3-alpha-oligoglucan phosphorylase)

The same reaction in each source database:
- ModelSEED rxn45109: Phosphate = beta-D-Glucose 1-phosphate
